# The Ca2+ Release-activated Ca2+ (CRAC) Channel (CRAC-C) Family (TC 1.A.52)

Transporter Classification Database family. Class 1: Channels/Pores; subclass 1.A: α-Type Channels. Superfamily: Cation Diffusion Facilitator (CDF) Superfamily. 7 transport systems.

1.A.52.1.1  The CRAC channel protein, Orai1 (CRACM1) (Prakriya et al. 2006), complexed with the STIM1 or STIM2 protein (Feske et al., 2006). Replacement of the conserved glutamate in the first TMS with glutamine (E106Q) acts as a dominant-negative protein, and substitution with aspartate (E106D) enhances Na+, Ba2+, and Sr2+ permeation relative to Ca2+. Mutating E190Q in TMS3 also affects channel selectivity, suggesting that glutamate residues in both TMS1 and TMS3 face the lumen of the pore (Vig et al. 2006). The Orai1:Stim stoichiometry = 4:2 (Ji et al., 2008). Human Orai1 and Orai3 channels are dimeric in the closed resting state and open states. They are tetrameric when complexed with STIM1 (Demuro et al., 2011). A dimeric form catalyzes nonselective cation conductance in the STIM1-independent mode. STIM1 domains have been characterized (How et al. 2013). Alternative translation initiation of the Orai1 message produces long and short types of Ca2+ channels with distinct signaling and regulatory properties (Desai et al. 2015). STIM2 plays roles similar to STIM1 in regulating basal cytosolic and endoplasmic reticulum Ca2+ concentrations by controling Orai1, 2 and 3. STIM2 may inhibit STIM1-mediated Ca2+ influx. It also regulates protein kinase A-dependent phosphorylation and trafficking of AMPA receptors (TC# 1.A.10) (Garcia-Alvarez et al. 2015). A mechanistic model for ROS (H2O2)-mediated inhibition of Orai1 has been determined (Alansary et al. 2016). Regions that are important for the optimal assembly of hetero-oligomers composed of full-length STIM1 with its minimal STIM1-ORAI activating region, SOAR, have been identified (Ma et al. 2017). Orai1 may be multifunctional (Carrell et al. 2016). Activatioin of Orai1 requires communication between the N-terminus and loop 2 (Fahrner et al. 2017). STIM1 dimers unfold to expose a discrete STIM-Orai activating region (SOAR1) that tethers and activates Orai1 channels within discrete ER-PM junctions (Zhou et al. 2018). SOAR dimer cross-linking leads to substantial Orai1 channel clustering, resulting in increased efficacy and cooperativity of Orai1 channel function. In addition to being an ER Ca2+ sensor, STIM1 functions within the PM to exert control over the operation of SOCs. As a cell surface signaling protein, STIM1 represents a key pharmacological target to control fundamental Ca2+-regulated processes including secretion, contraction, metabolism, cell division, and apoptosis (Spassova et al. 2006). STIM1 also contributes to smooth muscle contractility (Feldman et al. 2017). STIM1-mediated Orai1 channel gating, involves bridges between TMS 1 and the surrounding TMSs 2/3 ring, and these are critical for conveying the gating signal to the pore (Yeung et al. 2018). A review article summarizes the current high resolution structural data on specific EF-hand, sterile alpha motif and coiled-coil interactions which drive STIM function in the activation of Orai1 channels (Novello et al. 2018). Orai1 and STIM1 are involved in tubular aggregate myopathy (Wu et al. 2018). Knowledge of the structure-function relationships of CRAC channels, with a focus on key structural elements that mediate the STIM1 conformational switch and the dynamic coupling between STIM1 and ORAI1 has been discussed (Nguyen et al. 2018). While STIM1 is the native channel opener, a chemical modulator is 2-aminoethoxydiphenyl borate (2-APB) (Ali et al. 2017). ORAI1 channel gating and selectivity iare differentially altered by natural mutations in the first and third transmembrane domains (Bulla et al. 2018). Stim1 responds to both ER Ca2+ depletion and heat, mediates temperature-induced Ca2+ influx in skin keratinocytes via coupling to Orai Ca2+ channels in the plasma membrane, and thereby brings about thermosensing (Liu et al. 2019). Possibly, the interplay between STIM1 alpha3 and Orai1 TM3 allows STIM1 coupling to be transmitted into physiological CRAC channel activation (Butorac et al. 2019). Blockage of store-operated Ca2+ influx by synta66 is mediated by direct inhibition of the Ca2+ selective orai1 pore (Waldherr et al. 2020). The carboxy terminal coiled-coil region modulates Orai1 internalization during meiosis (Hodeify et al. 2021). ORAI1 mutations disrupt channel trafficking, resulting in combined immunodeficiency (Yu et al. 2021). Orai channel C-terminal peptides are key modulators of STIM-Orai coupling and calcium signal generation (Baraniak et al. 2021). Conformational surveillance of Orai1 by a rhomboid intramembrane protease prevents inappropriate CRAC channel activation (Grieve et al. 2021). STIM1-dependent peripheral coupling governs the contractility of vascular smooth muscle cells (Krishnan et al. 2022). Gating checkpoints in the Orai1 calcium channel have been identified (Augustynek et al. 2022). Photocrosslinking-induced CRAC channel-like Orai1 activation occurs independently of STIM1 (Maltan et al. 2023). The Ca2+ channel ORAI1 is a regulator of oral cancer growth and nociceptive pain (Son et al. 2023). In T cells, STIM and Orai are dispensable for conventional T cell development, but critical for activation and differentiation. Gross et al. 2023 reviewed novel STIM-dependent mechanisms for control of Ca2+ signals during T cell activation and its impact on mitochondrial function and transcriptional activation for control of T cell differentiation and function. Water in peripheral TM-interfaces of Orai1-channels triggers pore opening (Hopl et al. 2024). STIM1 and STIM2, single-pass ER-transmembrane proteins with their N- and C-termini located in the ER lumen and cytoplasm, respectively, are the primary regulatory protein that governs the function of Orai channels. The N-terminal EF-SAM domains of STIMs sense [Ca2+]ER changes, while the C-terminus mediates clustering in ER-PM junctions and gating of Orai1. ER-Ca2+ store depletion triggers activation of the STIM proteins, which involves their multimerization and clustering in ER-PM junctions, where they recruit and activate Orai1 channels (Narayanasamy et al. 2024). The N-terminal SAM regions in STIM1 play roles in multimerization and function (Sallinger et al. 2024).
  Example: Orai1/STIM1 complex of Homo sapiens Orai1 (Q96D31) STIM1 (Q13586) [Animals]
  Proteins: STIM1 (Q13586) - Stromal interaction molecule 1 - Homo sapiens (Human) - 1 TMS - Cell membrane / Single-pass type I membrane protein; ORAI1 (Q96D31) - Calcium release-activated calcium channel protein 1 - Homo sapiens (Human) - 4 TMS; STIM2 (Q9P246) - Stromal interaction molecule 2 - Homo sapiens (Human) - 1 TMS
  Structures: 2K60, 2MAJ, 2MAK, 3TEQ, 4O9B, 4EHQ, 2L5Y, 6YEL
  OMIM: 610277, 612782, 605921, 612783
  PMIDs: 15489334, 14702039, 16147976, 16766533, 16807233, 16733527, 16645049, 17905723, 18669648, 16582901, 8921403, 9377559, 11004585, 11463338, 11983428, 12754519, 16005298, 15866891, 16208375, 17081983, 16263699, 16537481, 17924679, 18187866, 18088087, 19367720, 19413330, 19632184, 19159218, 19420366, 19690332
  Pfam: PF07856, PF07647

1.A.52.1.2  The ARC (Arachidonate-regulated Ca2+-selective) channel, a complex of STIM1, Orai1 and Orai3 (Mignen et al., 2008). It is a heteropentameric assembly of three Orai1 subunits and two Orai3 subunits (Mignen et al., 2009). (But see Demuro et al., 2011; 1.A.52.1.1). Molecular determinants within the N-terminus control channel activation and gating (Bergsmann et al., 2011). Specifically activated by high concentrations (>50 microM) of 2-aminoethyl diphenylborinate (2-APB) (Amcheslavsky et al. 2014). The CC1-SOAR region of STIM1 is a direct activation domain of temperature, leading to subsequent STIM1 activation, and the transmembrane (TM) region and K domain but not EF-SAM region were needed for this process. Furthermore, both the TM and SOAR domains exhibited similarities and differences between STIM1-mediated thermal sensation and store-operated calcium entry (SOCE), and the key sites of Orai1 showed similar roles in these two responses. Additionally, the TM23 (comprising TM2, loop2, and TM3) region of Orai1 was identified as the key domain determining the STIM1/Orai1 thermal response pattern (Liu et al. 2023).
  Example: Orai3 of Homo sapiens (Q9BRQ5) [Animals]
  Substrates: calcium(2+)
  Protein: ORAI3 (Q9BRQ5) - Protein orai-3 - Homo sapiens (Human) - 4 TMS - Membrane / Multi-pass membrane protein
  OMIM: 610930
  PMIDs: 15489334, 16582901
  Pfam: PF07856

1.A.52.1.3  The CRAC channel Orai2 (DUF 1650) (264 aas) (Gross et al., 2007).
  Example: Orai2 of Mus musculus (Q8BH10) [Animals]
  Substrates: calcium(2+)
  Protein: Orai2 (Q8BH10) - Protein orai-2 - Mus musculus (Mouse) - 4 TMS - Membrane / Multi-pass membrane protein
  PMIDs: 16141072, 15489334
  Pfam: PF07856

1.A.52.1.4  Insect STIM1/Orai1 (Hull et al., 2010). Influences sex pheromone production in moths.
  Example: Stim1/Orai1A or B of Bombyx mori Stim1 (B5BRC2) Orai1, splice form A (B5BRC5) Orai1, splice form B (B5BRC4) [Animals]
  Substrates: calcium(2+)
  Proteins: Stim (B5BRC2) - Stromal interaction molecule 1 - Bombyx mori (Silk moth) - 1 TMS; Orai (B5BRC5) - Orai1 alternative splice form A - Bombyx mori (Silk moth) - 3 TMS; Orai (B5BRC4) - Orai1 alternative splice form B - Bombyx mori (Silk moth) - 4 TMS

1.A.52.1.5  Ca2+ release-activated Ca2+ (CRAC) channel subunit, Orai, which mediates Ca2+ influx following depletion of intracellular Ca2+ stores. In Greek mythology, the 'Orai' are the keepers of the gates of heaven. The crystal structure (3.35 Å), revealed a hexameric assembly of Orai subunits arranged around a central ion pore which traverses the membrane and extends into the cytosol. A ring of glutamate residues on its extracellular side forms the selectivity filter. A basic region near the intracellular side can bind anions that may stabilize the closed state. The architecture of the channel differs from those of other solved ion channels (Hou et al. 2012). Residues in the third TMS of orai affect the conduction properties of the channel (Alavizargar et al. 2018); a conserved glutamate residue (E262) contributes to selectivity. Mutation of this residue affected the hydration pattern of the pore domain, and impaired selectivity of Ca2+ over Na+. The crevices of water molecules are located to contribute to the dynamics of the hydrophobic gate and the basic gate, suggesting a possible role in channel opening and in selectivity function (Alavizargar et al. 2018).
  Example: Orai (Olf186-F) of Drosophila melanogaster [The Orai channel is characterized by voltage independence, low conductance, and high Ca2+ selectivity and plays a role in Ca2+ influx through the plasma membrane (PM). Liu et al. 2019 reported the crystal structure and cryo-EM reconstruction of a mutant (P288L) channel that is constitutively active. The open state showed a hexameric assembly in which 6 TMS 1 helices in the center form the ion-conducting pore, and 6 TMS 4 helices in the periphery form extended long helices. Orai channel activation requires conformational transduction from TM4 to TM1 and causes the basic section of TM1 to twist outward. The wider pore on the cytosolic side aggregates anions to increase the potential gradient across the membrane and thus facilitate Ca2+ permeation (Liu et al. 2019)., Animals]
  Substrates: calcium(2+)
  Protein: Orai (Q9U6B8) - Calcium release-activated calcium channel protein 1 - Drosophila melanogaster (Fruit fly) - 4 TMS - Cell membrane / Multi-pass membrane protein
  Structures: 4HKR, 4HKS, 6AKI, 6BBF, 6BBG, 6BBH, 6BBI

1.A.52.2.1  Orai homologue (494aas; 4 or 5 TMSs)
  Example: Orai homologue in Ostreococcus tauri (Q012G5) [Plants]
  Substrates: calcium(2+)
  Protein: Q012G5 - Chromosome 09 contig 1, DNA sequence - Ostreococcus tauri - 4 TMS - Membrane / Multi-pass membrane protein
  PMIDs: 16868079
  Pfam: PF07856

1.A.52.3.1  Orai homologue (244aas; 4 TMSs)
  Example: Orai homologue in Phytophthora infestans T30-4 (D0NKP9) [Stramenophiles]
  Substrates: calcium(2+)
  Protein: PITG_12513 (D0NKP9) - Putative uncharacterized protein - Phytophthora infestans T30-4 - 4 TMS - Membrane / Multi-pass membrane protein